A drug

[Properties]
- Formula: C49H66N10O10S2. 2HCl
- Exact mass: 1090.3938
- Mol weight: 1092.16

[Efficacy]
- Antisecretory (hormone), Somatostatin receptor agonist

[Targets]
- SSTR2

[Pathways of the targets]
- cAMP signaling pathway (hsa04024)
- Neuroactive ligand-receptor interaction (hsa04080)
- Gastric acid secretion (hsa04971)

[Interactions]
- DDI search

[Class]
- Hormonal agent
- DG01588  Somatostatin receptor agonist

Name of this drug: Octreotide hydrochloride (USAN)
KEGG drug D11204
Also called: Oczyesa (TN)

[Classification]
- Anatomical Therapeutic Chemical (ATC) classification > H SYSTEMIC HORMONAL PREPARATIONS, EXCL. SEX HORMONES AND INSULINS > H01 PITUITARY AND HYPOTHALAMIC HORMONES AND ANALOGUES > H01C HYPOTHALAMIC HORMONES > H01CB Somatostatin and analogues > H01CB02 Octreotide
- Drug groups > Hormonal agent > DG01588  Somatostatin receptor agonist > DG00501  Octreotide
- Target-based classification of drugs > G Protein-coupled receptors > Rhodopsin family > Somatostatin > SSTR2
- New drug approvals in Europe [br08329.html] > European public assessment reports (EPAR) authorised medicine
- New drug approvals in the USA, Europe and Japan [br08328.html] > Approval dates by FDA, EMA and PMDA

[Comment]
- ATC code: H01CB02
- Chemical structure group: DG00501
- Product (DG00501): D02250<JP> D06495<US>

[Cross-references]
- CAS: 1607842-55-6
- PubChem: 384585182
